Pathway: phospholipid metabolism
Organism: Mus musculus (Mouse) (part 2 of 2)

Class: Lipid metabolism

Member: Membrane-bound glycerophospholipid O-acyltransferase 1, gene Mboat1, UniProt Q8BH98, EC 2.3.1.-, 2.3.1.23, 2.3.1.n7, 2.3.1.n6
  a 1-acyl-sn-glycero-3-phosphoethanolamine + an acyl-CoA => a 1,2-diacyl-sn-glycero-3-phosphoethanolamine + CoA [RHEA:32995] PMID:18287005
  a 1-acyl-sn-glycero-3-phospho-L-serine + an acyl-CoA => a 1,2-diacyl-sn-glycero-3-phospho-L-serine + CoA [RHEA:33191] PMID:18287005
  a 1-acyl-sn-glycero-3-phosphocholine + an acyl-CoA => a 1,2-diacyl-sn-glycero-3-phosphocholine + CoA [RHEA:12937]
  a 1-O-(1Z-alkenyl)-sn-glycero-3-phosphoethanolamine + (9Z)-octadecenoyl-CoA => 1-O-(1Z)-alkenyl-2-(9Z)-octadecenoyl-sn-glycero-3-phosphoethanolamine + CoA [RHEA:37631] PMID:18287005
  1-octadecanoyl-sn-glycero-3-phosphoethanolamine + (9Z)-octadecenoyl-CoA => 1-octadecanoyl-2-(9Z-octadecenoyl)-sn-glycero-3-phosphoethanolamine + CoA [RHEA:37523] PMID:18287005
  1-(9Z-octadecenoyl)-sn-glycero-3-phospho-L-serine + (9Z)-octadecenoyl-CoA => 1,2-di-(9Z)-octadecenoyl-sn-glycero-3-phospho-L-serine + CoA [RHEA:37407] PMID:18287005
  1-(9Z-octadecenoyl)-sn-glycero-3-phosphoethanolamine + (9Z)-octadecenoyl-CoA => 1,2-di-(9Z-octadecenoyl)-sn-glycero-3-phosphoethanolamine + CoA [RHEA:37499] PMID:18287005
  1-hexadecanoyl-sn-glycero-3-phosphoethanolamine + (9Z)-octadecenoyl-CoA => 1-hexadecanoyl-2-(9Z-octadecenoyl)-sn-glycero-3-phosphoethanolamine + CoA [RHEA:36015] PMID:18287005
  1-(10Z-heptadecenoyl)-sn-glycero-3-phosphoethanolamine + hexadecanoyl-CoA => 1-(10Z-heptadecenoyl)-2-hexadecanoyl-sn-glycero-3-phosphoethanolamine + CoA [RHEA:65128] PMID:27048541
  1-(9Z-octadecenoyl)-sn-glycero-3-phospho-L-serine + octadecanoyl-CoA => 1-(9Z-octadecenoyl)-2-octadecanoyl-sn-glycero-3-phospho-L-serine + CoA [RHEA:37403]
  1-(9Z-octadecenoyl)-sn-glycero-3-phospho-L-serine + (9Z)-hexadecenoyl-CoA => 1-(9Z-octadecenoyl)-2-(9Z-hexadecenoyl)-sn-glycero-3-phospho-L-serine + CoA [RHEA:37399]
  1-(9Z-octadecenoyl)-sn-glycero-3-phospho-L-serine + (9Z,12Z)-octadecadienoyl-CoA => 1-(9Z-octadecenoyl)-2-(9Z,12Z-octadienoyl)-sn-glycero-3-phospho-L-serine + CoA [RHEA:37375]
  1-hexadecanoyl-sn-glycero-3-phosphocholine + (9Z)-octadecenoyl-CoA => 1-hexadecanoyl-2-(9Z-octadecenoyl)-sn-glycero-3-phosphocholine + CoA [RHEA:35991]
  1-(10Z-heptadecenoyl)-sn-glycero-3-phosphoethanolamine + (9Z)-octadecenoyl-CoA => 1-(10Z-heptadecenoyl)-2-(9Z-octadecenoyl)-sn-glycero-3-phosphoethanolamine + CoA [RHEA:65136] PMID:27048541
  Location: Endoplasmic reticulum membrane; Multi-pass membrane protein
  Function: Acyltransferase which catalyzes the transfer of an acyl group from an acyl-CoA towards a lysophospholipid producing a phospholipid and participates in the reacylation step of the phospholipid remodeling pathway also known as the Lands cycle (PubMed:18287005). Acts on lysophosphatidylserine (1-acyl-2-hydroxy-sn-glycero-3-phospho-L-serine or LPS) and lysophosphatidylethanolamine (1-acyl-sn-glycero-3-phosphoethanolamine or LPE), and to a lesser extend lysophosphatidylcholine (PubMed:18287005). Prefers oleoyl-CoA as the acyl donor and 1-oleoyl-LPE as acceptor (PubMed:18287005). May play a role in neurite outgrowth during neuronal differentiation (PubMed:27048541).
  Evidence for the pathway: experimental (PMID:18287005)
Member: Membrane-bound glycerophospholipid O-acyltransferase 2, gene Mboat2, UniProt Q8R3I2, EC 2.3.1.-, 2.3.1.23, 2.3.1.n7
  a 1-acyl-sn-glycero-3-phosphocholine + an acyl-CoA => a 1,2-diacyl-sn-glycero-3-phosphocholine + CoA [RHEA:12937] PMID:18287005
  a 1-acyl-sn-glycero-3-phosphoethanolamine + an acyl-CoA => a 1,2-diacyl-sn-glycero-3-phosphoethanolamine + CoA [RHEA:32995] PMID:18287005
  a 1-O-(1Z-alkenyl)-sn-glycero-3-phosphocholine + (9Z)-octadecenoyl-CoA => 1-O-(1Z)-alkenyl-2-(9Z)-octadecenoyl-sn-glycero-3-phosphocholine + CoA [RHEA:37627] PMID:18287005
  a 1-O-(1Z-alkenyl)-sn-glycero-3-phosphoethanolamine + (9Z)-octadecenoyl-CoA => 1-O-(1Z)-alkenyl-2-(9Z)-octadecenoyl-sn-glycero-3-phosphoethanolamine + CoA [RHEA:37631] PMID:18287005
  1-octadecanoyl-sn-glycero-3-phosphoethanolamine + (9Z)-octadecenoyl-CoA => 1-octadecanoyl-2-(9Z-octadecenoyl)-sn-glycero-3-phosphoethanolamine + CoA [RHEA:37523] PMID:18287005
  1-octadecanoyl-sn-glycero-3-phosphocholine + (9Z)-octadecenoyl-CoA => 1-octadecanoyl-2-(9Z-octadecenoyl)-sn-glycero-3-phosphocholine + CoA [RHEA:37519] PMID:18287005
  1-(9Z-octadecenoyl)-sn-glycero-3-phosphoethanolamine + (9Z)-octadecenoyl-CoA => 1,2-di-(9Z-octadecenoyl)-sn-glycero-3-phosphoethanolamine + CoA [RHEA:37499] PMID:18287005
  1-hexadecanoyl-sn-glycero-3-phosphoethanolamine + (9Z)-octadecenoyl-CoA => 1-hexadecanoyl-2-(9Z-octadecenoyl)-sn-glycero-3-phosphoethanolamine + CoA [RHEA:36015] PMID:18287005
  1-hexadecanoyl-sn-glycero-3-phosphocholine + (9Z)-octadecenoyl-CoA => 1-hexadecanoyl-2-(9Z-octadecenoyl)-sn-glycero-3-phosphocholine + CoA [RHEA:35991] PMID:18287005, PMID:29196633
  (9Z)-hexadecenoyl-CoA + 1-hexadecanoyl-sn-glycero-3-phosphocholine => 1-hexadecanoyl-2-(9Z-hexadecenoyl)-sn-glycero-3-phosphocholine + CoA [RHEA:37207]
  1-hexadecanoyl-sn-glycero-3-phosphoethanolamine + (9Z)-hexadecenoyl-CoA => 1-hexadecanoyl-2-(9Z)-hexadecenoyl-sn-glycero-3-phosphoethanolamine + CoA [RHEA:37419]
  (9Z,12Z)-octadecadienoyl-CoA + 1-hexadecanoyl-sn-glycero-3-phosphocholine => 1-hexadecanoyl-2-(9Z,12Z-octadecadienoyl)-sn-glycero-3-phosphocholine + CoA [RHEA:35995]
  Regulation: Partially inhibited by thimerosal.
  Location: Endoplasmic reticulum membrane; Multi-pass membrane protein
  Function: Acyltransferase which catalyzes the transfer of an acyl group from an acyl-CoA to a lysophospholipid leading to the production of a phospholipid and participates in the reacylation step of the phospholipid remodeling pathway also known as the Lands cycle (PubMed:18287005, PubMed:29196633). Catalyzes the acylation of lysophosphatidylcholine (1-acyl-sn-glycero-3-phosphocholine or LPC) and to a lesser extend lysophosphatidylethanolamine (1-acyl-sn-glycero-3-phosphoethanolamine or LPE) (PubMed:18287005, PubMed:29196633). Does not acylates lysophosphatidic acid (LPA) and lysophosphatidylserine (PubMed:18287005). Prefers oleoyl-CoA as the acyl donor (PubMed:18287005, PubMed:29196633). May be involved in chondrocyte differentiation (PubMed:29196633).
  Evidence for the pathway: experimental (PMID:18287005)
Member: Membrane-bound acylglycerophosphatidylinositol O-acyltransferase MBOAT7, gene Mboat7, UniProt Q8CHK3, EC 2.3.1.-
  a 1-acyl-sn-glycero-3-phospho-(1D-myo-inositol) + an acyl-CoA => a 1,2-diacyl-sn-glycero-3-phospho-(1D-myo-inositol) + CoA [RHEA:33195] PMID:23097495, PMID:23472195
  1-octadecanoyl-sn-glycero-3-phospho-(1D-myo-inositol) + (5Z,8Z,11Z,14Z)-eicosatetraenoyl-CoA => 1-octadecanoyl-2-(5Z,8Z,11Z,14Z-eicosatetraenoyl)-sn-glycero-3-phospho-(1D-myo-inositol) + CoA [RHEA:36835] PMID:23097495, PMID:23472195
  a 1-acyl-sn-glycero-3-phospho-(1D-myo-inositol) + (5Z,8Z,11Z,14Z)-eicosatetraenoyl-CoA => a 1-acyl-2-(5Z,8Z,11Z,14Z-eicosatetraenoyl)-sn-glycero-3-phospho-(1D-myo-inositol) + CoA [RHEA:37015] PMID:23097495, PMID:23472195
  (5Z,8Z,11Z,14Z)-eicosatetraenoyl-CoA + 1-hexadecanoyl-sn-glycero-3-phosphocholine => 1-hexadecanoyl-2-(5Z,8Z,11Z,14Z-eicosatetraenoyl)-sn-glycero-3-phosphocholine + CoA [RHEA:35999]
  Location: Endoplasmic reticulum membrane; Multi-pass membrane protein
  Function: Acyltransferase which catalyzes the transfer of an acyl group from an acyl-CoA to a lysophosphatidylinositol (1-acylglycerophosphatidylinositol or LPI) leading to the production of a phosphatidylinositol (1,2-diacyl-sn-glycero-3-phosphoinositol or PI) and participates in the reacylation step of the phospholipid remodeling pathway also known as the Lands cycle (PubMed:23097495, PubMed:23472195, PubMed:32253259). Prefers arachidonoyl-CoA as the acyl donor, thus contributing to the regulation of free levels arachidonic acid in cell (PubMed:23097495, PubMed:23472195). In liver, participates in the regulation of triglyceride metabolism through the phosphatidylinositol acyl-chain remodeling regulation (PubMed:32253259).
  Evidence for the pathway: experimental (PMID:23097495, PMID:23472195)
Member: Phospholipase A2 group V, gene Pla2g5, UniProt P97391, EC 3.1.1.4
  a 1,2-diacyl-sn-glycero-3-phosphocholine + H2O = a 1-acyl-sn-glycero-3-phosphocholine + a fatty acid + H(+) [RHEA:15801] PMID:14962950
  1-hexadecanoyl-2-(9Z-octadecenoyl)-sn-glycero-3-phosphocholine + H2O => 1-hexadecanoyl-sn-glycero-3-phosphocholine + (9Z)-octadecenoate + H(+) [RHEA:38779] PMID:14962950
  1-hexadecanoyl-2-(5Z,8Z,11Z,14Z-eicosatetraenoyl)-sn-glycero-3-phosphocholine + H2O => 1-hexadecanoyl-sn-glycero-3-phosphocholine + (5Z,8Z,11Z,14Z)-eicosatetraenoate + H(+) [RHEA:40427]
  1-hexadecanoyl-2-(9Z,12Z-octadecadienoyl)-sn-glycero-3-phosphoethanolamine + H2O => 1-hexadecanoyl-sn-glycero-3-phosphoethanolamine + (9Z,12Z)-octadecadienoate + H(+) [RHEA:40815]
  1-hexadecanoyl-2-(5Z,8Z,11Z,14Z-eicosatetraenoyl)-sn-glycero-3-phosphoethanolamine + H2O => 1-hexadecanoyl-sn-glycero-3-phosphoethanolamine + (5Z,8Z,11Z,14Z)-eicosatetraenoate + H(+) [RHEA:40431]
  1-octadecanoyl-2-(5Z,8Z,11Z,14Z-eicosatetraenoyl)-sn-glycero-3-phospho-(1D-myo-inositol) + H2O => 1-octadecanoyl-sn-glycero-3-phospho-(1D-myo-inositol) + (5Z,8Z,11Z,14Z)-eicosatetraenoate + H(+) [RHEA:41215]
  1-hexadecanoyl-2-(9Z-octadecenoyl)-sn-glycero-3-phosphoglycerol + H2O => 1-hexadecanoyl-sn-glycero-3-phosphoglycerol + (9Z)-octadecenoate + H(+) [RHEA:44524] PMID:14962950
  N-hexadecanoyl-1,2-di-(9Z-octadecenoyl)-sn-glycero-3-phosphoethanolamine + H2O => N-hexadecanoyl-1-(9Z-octadecenoyl)-sn-glycero-3-phosphoethanolamine + (9Z)-octadecenoate + H(+) [RHEA:45424]
  1'-[1,2-di-(9Z-octadecenoyl)-sn-glycero-3-phospho]-3'-[1-(9Z-octadecenoyl)-sn-glycero-3-phospho]-glycerol + H2O => 1',3'-bis-[1-(9Z-octadecenoyl)-sn-glycero-3-phospho]-glycerol + (9Z)-octadecenoate + H(+) [RHEA:40467]
  1',3'-bis[1,2-di-(9Z-octadecenoyl)-sn-glycero-3-phospho]-glycerol + H2O => 1'-[1,2-di-(9Z-octadecenoyl)-sn-glycero-3-phospho]-3'-[1-(9Z-octadecenoyl)-sn-glycero-3-phospho]-glycerol + (9Z)-octadecenoate + H(+) [RHEA:40463]
  Cofactors: Ca(2+)
  Location: Secreted. Cell membrane. Cytoplasmic vesicle, phagosome. Recycling endosome. Golgi apparatus, cis-Golgi network. Golgi apparatus, trans-Golgi network
  Function: Secretory calcium-dependent phospholipase A2 that primarily targets extracellular phospholipids. Hydrolyzes the ester bond of the fatty acyl group attached at sn-2 position of phospholipids (phospholipase A2 activity), preferentially releasing fatty acyl groups with a low degree of unsaturation such as oleoyl (C18:1) and linoleoyl (C18:2) groups (PubMed:14962950). Hydrolyzes low-density lipoprotein (LDL) phospholipids releasing unsaturated fatty acids that drive macrophage polarization toward an M2 phenotype (PubMed:14962950, PubMed:24910243). May act in an autocrine and paracrine manner. Contributes to lipid remodeling of cellular membranes at different subcellular locations and generation of lipid mediators involved in pathogen clearance. Cleaves sn-2 fatty acyl chains of cardiolipin, a major component of the inner membrane of mitochondria and bacterial membranes (By similarity). Promotes phagocytosis of bacteria in macrophages through production of lysophosphatidylethanolamines (By similarity). Displays bactericidal activity against Gram-positive bacteria by directly hydrolyzing the phospholipids of the bacterial membrane (PubMed:11694541, PubMed:16407308). Promotes phagocytosis and killing of ingested fungi likely through controlling phagosome-lysosome fusion and phagosome maturation (PubMed:19342668). Plays a role in biosynthesis of cysteinyl leukotrienes (CysLTs) in myeloid cells (By similarity). In eosinophils, triggers perinuclear arachidonate release and LTC4 synthesis in a PLA2G4A-independent way (By similarity). In neutrophils, amplifies CysLTs biosynthesis initiated by PLA2G4A (By similarity). Promotes immune complex clearance in macrophages via stimulating synthesis of CysLTs, which act through CYSLTR1 to trigger phagocytosis (PubMed:20432503). May regulate antigen processing in antigen-presenting cells (PubMed:20817863). In pulmonary macrophages regulates IL33 production required for activation of group 2 innate lymphoid cells (PubMed:29346348). May play a role in the biosynthesis of N-acyl ethanolamines that regulate energy metabolism. Hydrolyzes N-acyl phosphatidylethanolamines to N-acyl lysophosphatidylethanolamines, which are further cleaved by a lysophospholipase D to release N-acyl ethanolamines (By similarity).
  Evidence for the pathway: by similarity
Member: Phospholipid phosphatase 1, gene Plpp1, UniProt Q61469, EC 3.1.3.-, 3.1.3.106, 3.1.3.4, 3.6.1.75
  a 1,2-diacyl-sn-glycero-3-phosphate + H2O => a 1,2-diacyl-sn-glycerol + phosphate [RHEA:27429] PMID:10359651, PMID:19215222, PMID:8702556
  1,2-dihexadecanoyl-sn-glycero-3-phosphate + H2O => 1,2-dihexadecanoyl-sn-glycerol + phosphate [RHEA:43236]
  1,2-di-(9Z-octadecenoyl)-sn-glycero-3-phosphate + H2O => 1,2-di-(9Z-octadecenoyl)-sn-glycerol + phosphate [RHEA:43244] PMID:19215222, PMID:8702556
  a monoacyl-sn-glycero-3-phosphate + H2O => a monoacylglycerol + phosphate [RHEA:46736] PMID:10359651, PMID:10620492, PMID:10818444
  (9Z)-octadecenoyl-sn-glycero-3-phosphate + H2O => (9Z-octadecenoyl)-glycerol + phosphate [RHEA:50884] PMID:10818444
  a 1-acyl-sn-glycero-3-phosphate + H2O => a 1-acyl-sn-glycerol + phosphate [RHEA:33155] PMID:15461590, PMID:19215222
  1-(9Z-octadecenoyl)-sn-glycero-3-phosphate + H2O => 1-(9Z-octadecenoyl)-sn-glycerol + phosphate [RHEA:39835] PMID:15461590, PMID:19215222
  a 1,2-diacyl-sn-glycerol 3-diphosphate + H2O => a 1,2-diacyl-sn-glycero-3-phosphate + phosphate + H(+) [RHEA:27449] PMID:10359651
  sphing-4-enine 1-phosphate + H2O => sphing-4-enine + phosphate [RHEA:27518] PMID:10359651, PMID:17379599
  an N-acylsphing-4-enine 1-phosphate + H2O => an N-acylsphing-4-enine + phosphate [RHEA:33743] PMID:10359651
  N-(octanoyl)-sphing-4-enine-1-phosphate + H2O => N-octanoylsphing-4-enine + phosphate [RHEA:62040]
  N-(9Z-octadecenoyl)-ethanolamine phosphate + H2O => N-(9Z-octadecenoyl) ethanolamine + phosphate [RHEA:62160]
  1-hexadecanoyl-2-(9Z-octadecenoyl)-sn-glycero-3-phosphate + H2O => 1-hexadecanoyl-2-(9Z-octadecenoyl)-sn-glycerol + phosphate [RHEA:41255]
  Regulation: Magnesium-independent phospholipid phosphatase. Insensitive to N-ethylmaleimide.
  Location: Cell membrane; Multi-pass membrane protein. Apical cell membrane; Multi-pass membrane protein. Membrane raft; Multi-pass membrane protein. Membrane, caveola; Multi-pass membrane protein
  Evidence for the pathway: experimental (PMID:10359651, PMID:10620492, PMID:10818444, PMID:15461590, PMID:17379599, PMID:19215222, PMID:8702556)
Member: Phospholipid phosphatase 2, gene Plpp2, UniProt Q9DAX2, EC 3.1.3.-, 3.1.3.4
  a 1,2-diacyl-sn-glycero-3-phosphate + H2O => a 1,2-diacyl-sn-glycerol + phosphate [RHEA:27429]
  1,2-dihexadecanoyl-sn-glycero-3-phosphate + H2O => 1,2-dihexadecanoyl-sn-glycerol + phosphate [RHEA:43236]
  1,2-di-(9Z-octadecenoyl)-sn-glycero-3-phosphate + H2O => 1,2-di-(9Z-octadecenoyl)-sn-glycerol + phosphate [RHEA:43244]
  a monoacyl-sn-glycero-3-phosphate + H2O => a monoacylglycerol + phosphate [RHEA:46736]
  (9Z)-octadecenoyl-sn-glycero-3-phosphate + H2O => (9Z-octadecenoyl)-glycerol + phosphate [RHEA:50884]
  sphing-4-enine 1-phosphate + H2O => sphing-4-enine + phosphate [RHEA:27518]
  an N-acylsphing-4-enine 1-phosphate + H2O => an N-acylsphing-4-enine + phosphate [RHEA:33743]
  N-(octanoyl)-sphing-4-enine-1-phosphate + H2O => N-octanoylsphing-4-enine + phosphate [RHEA:62040]
  N-(9Z-octadecenoyl)-ethanolamine phosphate + H2O => N-(9Z-octadecenoyl) ethanolamine + phosphate [RHEA:62160]
  Regulation: Magnesium-independent phospholipid phosphatase. Insensitive to N-ethylmaleimide.
  Location: Membrane; Multi-pass membrane protein. Cell membrane; Multi-pass membrane protein. Early endosome membrane; Multi-pass membrane protein. Endoplasmic reticulum membrane; Multi-pass membrane protein
  Evidence for the pathway: by similarity
Member: Phospholipid phosphatase 3, gene Plpp3, UniProt Q99JY8, EC 3.1.3.-, 3.1.3.4
  a 1,2-diacyl-sn-glycero-3-phosphate + H2O => a 1,2-diacyl-sn-glycerol + phosphate [RHEA:27429] PMID:12925589
  1,2-dihexadecanoyl-sn-glycero-3-phosphate + H2O => 1,2-dihexadecanoyl-sn-glycerol + phosphate [RHEA:43236]
  1,2-di-(9Z-octadecenoyl)-sn-glycero-3-phosphate + H2O => 1,2-di-(9Z-octadecenoyl)-sn-glycerol + phosphate [RHEA:43244]
  a monoacyl-sn-glycero-3-phosphate + H2O => a monoacylglycerol + phosphate [RHEA:46736] PMID:12925589
  (9Z)-octadecenoyl-sn-glycero-3-phosphate + H2O => (9Z-octadecenoyl)-glycerol + phosphate [RHEA:50884]
  sphing-4-enine 1-phosphate + H2O => sphing-4-enine + phosphate [RHEA:27518] PMID:21319224
  an N-acylsphing-4-enine 1-phosphate + H2O => an N-acylsphing-4-enine + phosphate [RHEA:33743]
  N-(octanoyl)-sphing-4-enine-1-phosphate + H2O => N-octanoylsphing-4-enine + phosphate [RHEA:62040]
  N-(9Z-octadecenoyl)-ethanolamine phosphate + H2O => N-(9Z-octadecenoyl) ethanolamine + phosphate [RHEA:62160]
  Regulation: Magnesium-independent phospholipid phosphatase. Insensitive to N-ethylmaleimide.
  Location: Cell membrane; Multi-pass membrane protein. Basolateral cell membrane; Multi-pass membrane protein. Endoplasmic reticulum membrane; Multi-pass membrane protein. Endoplasmic reticulum-Golgi intermediate compartment membrane; Multi-pass membrane protein. Golgi apparatus membrane; Multi-pass membrane protein. Golgi apparatus, trans-Golgi network membrane; Multi-pass membrane protein. Membrane raft; Multi-pass membrane protein
  Function: Magnesium-independent phospholipid phosphatase of the plasma membrane that catalyzes the dephosphorylation of a variety of glycerolipid and sphingolipid phosphate esters including phosphatidate/PA, lysophosphatidate/LPA, diacylglycerol pyrophosphate/DGPP, sphingosine 1-phosphate/S1P and ceramide 1-phosphate/C1P. Also acts on N-oleoyl ethanolamine phosphate/N-(9Z-octadecenoyl)-ethanolamine phosphate, a potential physiological compound. Has both an extracellular and an intracellular phosphatase activity, allowing the hydrolysis and the cellular uptake of these bioactive lipid mediators from the milieu, regulating signal transduction in different cellular processes. Through the dephosphorylation of extracellular sphingosine-1-phosphate and the regulation of its extra- and intracellular availability, plays a role in vascular homeostasis, regulating endothelial cell migration, adhesion, survival, proliferation and the production of pro-inflammatory cytokines (By similarity). By maintaining the appropriate levels of this lipid in the cerebellum, also ensure its proper development and function (PubMed:21319224). Through its intracellular lipid phosphatase activity may act in early compartments of the secretory pathway, regulating the formation of Golgi to endoplasmic reticulum retrograde transport carriers (By similarity).
  Function: Independently of this phosphatase activity may also function in the Wnt signaling pathway and the stabilization of beta-catenin/CTNNB1, thereby regulating cell proliferation, migration and differentiation in angiogenesis or yet in tumor growth (PubMed:12925589, PubMed:27125875). Also plays a role in integrin-mediated cell-cell adhesion in angiogenesis (PubMed:16099422).
  Evidence for the pathway: experimental (PMID:12925589, PMID:21319224)
Member: Phospholipid phosphatase 4, gene Plpp4, UniProt Q0VBU9, EC 3.1.3.4, 3.6.1.75
  a 1,2-diacyl-sn-glycerol 3-diphosphate + H2O => a 1,2-diacyl-sn-glycero-3-phosphate + phosphate + H(+) [RHEA:27449]
  a 1,2-diacyl-sn-glycero-3-phosphate + H2O => a 1,2-diacyl-sn-glycerol + phosphate [RHEA:27429]
  1,2-dioctanoyl-sn-glycero-3-diphosphate + H2O => 1,2-dioctanoyl-sn-glycero-3-phosphate + phosphate + H(+) [RHEA:42856]
  1,2-dioctanoyl-sn-glycero-3-phosphate + H2O => 1,2-dioctanoyl-sn-glycerol + phosphate [RHEA:42860]
  1-(9Z-octadecenoyl)-sn-glycero-3-phosphate + H2O => 1-(9Z-octadecenoyl)-sn-glycerol + phosphate [RHEA:39835]
  Regulation: Magnesium-independent phospholipid phosphatase. Inhibited by N-ethylmaleimide.
  Location: Membrane; Multi-pass membrane protein
  Function: Magnesium-independent phospholipid phosphatase with broad substrate specificity. Preferentially catalyzes the conversion of diacylglycerol pyrophosphate into phosphatidate but can also act on phosphatidate and lysophosphatidate. Phospholipid phosphatases are involved in both the synthesis of lipids and the degradation or generation of lipid-signaling molecules like diacylglycerol.
  Evidence for the pathway: by similarity
Member: Phospholipid phosphatase 5, gene Plpp5, UniProt Q3UMZ3, EC 3.1.3.4, 3.6.1.75
  a 1,2-diacyl-sn-glycerol 3-diphosphate + H2O => a 1,2-diacyl-sn-glycero-3-phosphate + phosphate + H(+) [RHEA:27449]
  a 1,2-diacyl-sn-glycero-3-phosphate + H2O => a 1,2-diacyl-sn-glycerol + phosphate [RHEA:27429]
  1,2-dioctanoyl-sn-glycero-3-diphosphate + H2O => 1,2-dioctanoyl-sn-glycero-3-phosphate + phosphate + H(+) [RHEA:42856]
  1,2-dioctanoyl-sn-glycero-3-phosphate + H2O => 1,2-dioctanoyl-sn-glycerol + phosphate [RHEA:42860]
  1-(9Z-octadecenoyl)-sn-glycero-3-phosphate + H2O => 1-(9Z-octadecenoyl)-sn-glycerol + phosphate [RHEA:39835]
  Regulation: Magnesium-independent phospholipid phosphatase. Inhibited by N-ethylmaleimide.
  Location: Cell membrane; Multi-pass membrane protein
  Evidence for the pathway: by similarity
